hydrogencarbonate(in) + chloride(out) = hydrogencarbonate(out) + chloride(in)
Rhea reaction RHEA:72363

Left side:
- hydrogencarbonate (inside): CHEBI:17544; formula CHO3, charge -1; SMILES O=C([O-])O
- chloride (outside): CHEBI:17996; formula Cl, charge -1; SMILES [Cl-]
Right side:
- hydrogencarbonate (outside): CHEBI:17544; formula CHO3, charge -1; SMILES O=C([O-])O
- chloride (inside): CHEBI:17996; formula Cl, charge -1; SMILES [Cl-]
Reaction SMILES (left to right): O=C([O-])O.[Cl-]>>O=C([O-])O.[Cl-]
Status: approved, transport across a membrane, chemically balanced.
Cross-references: Reactome R-HSA-1237038.2; Reactome R-HSA-1247665.3; Reactome R-HSA-425482.3; Reactome R-HSA-427666.3

Enzymes curated in Swiss-Prot (33 proteins, 13 organisms):
- Cavia porcellus (Guinea pig): Slc26a11, Sodium-independent sulfate anion transporter (G3C7W6; experimental; PMID:21593449); SLC4A2, Anion exchange protein 2 (Q9Z0S8; by similarity)
- Homo sapiens (Human): SLC26A4, Pendrin (O43511; experimental; PMID:24051746, PMID:35601831); SLC4A1, Band 3 anion transport protein (P02730; experimental; PMID:10926824, PMID:14734552, PMID:16227998, PMID:24121512, PMID:28387307); SLC4A2, Anion exchange protein 2 (P04920; experimental; PMID:34668226); SLC4A3, Anion exchange protein 3 (P48751; experimental; PMID:29167417); SLC26A9, Solute carrier family 26 member 9 (Q7LBE3; experimental; PMID:15800055); SLC26A11, Sodium-independent sulfate anion transporter (Q86WA9; by similarity); SLC26A7, Anion exchange transporter (Q8TE54; experimental; PMID:12736153, PMID:32119864)
- Mus musculus (Mouse): Slc4a1, Band 3 anion transport protein (P04919; by similarity); Slc4a2, Anion exchange protein 2 (P13808; experimental; PMID:12958022, PMID:23341620, PMID:2371270, PMID:24515893); Slc4a3, Anion exchange protein 3 (P16283; experimental; PMID:2686841); Slc26a11, Sodium-independent sulfate anion transporter (Q80ZD3; experimental; PMID:21716257); Slc26a9, Solute carrier family 26 member 9 (Q8BU91; experimental; PMID:15800055); Slc26a7, Anion exchange transporter (Q8R2Z3; experimental; PMID:12736153, PMID:19723628); Slc26a4, Pendrin (Q9R155; experimental; PMID:11274445, PMID:18565999)
- Rattus norvegicus (Rat): Slc4a2, Anion exchange protein 2 (P23347; experimental; PMID:2371270); Slc4a3, Anion exchange protein 3 (P23348; experimental; PMID:10548554); Slc4a1, Band 3 anion transport protein (P23562; by similarity); Slc26a4, Pendrin (Q9R154; experimental; PMID:11208611)
- Bos taurus (Bovine): SLC26A11, Sodium-independent sulfate anion transporter (Q58DD2; by similarity)
- Danio rerio (Zebrafish) (Brachydanio rerio): Slc4a3, Anion exchange protein 3 (A0A096X8J7; by similarity)
- Equus caballus (Horse): SLC4A2, Anion exchange protein 2 (Q6SJP2; by similarity)
- Gallus gallus (Chicken): SLC4A1, Band 3 anion transport protein (P15575; by similarity)
- Oncorhynchus mykiss (Rainbow trout) (Salmo gairdneri): slc4a1, Band 3 anion exchange protein (P32847; by similarity)
- Oryctolagus cuniculus (Rabbit): SLC4A3, Anion exchange protein 3 (O18917; by similarity); SLC4A2, Anion exchange protein 2 (P48746; by similarity); SLC26A7, Anion exchange transporter (Q8HY59; by similarity)
- Plecturocebus moloch (Dusky titi monkey) (Callicebus moloch): SLC4A3, Anion exchange protein 3 (B1MTL0; by similarity)
- Pongo abelii (Sumatran orangutan) (Pongo pygmaeus abelii): SLC26A7, Anion exchange transporter (Q5RAL2; by similarity); SLC4A3, Anion exchange protein 3 (Q5RB85; by similarity); SLC4A2, Anion exchange protein 2 (Q5RD44; by similarity)
- Xenopus tropicalis (Western clawed frog) (Silurana tropicalis): slc26a9, Solute carrier family 26 member 9 (A4IIF2; by similarity)

Literature: PMID:21593449, PMID:12407081, PMID:7499397, PMID:18565999, PMID:11606574, PMID:17554061
